Pathway figure: CRISPRi-Mediated Down-Regulation of the Cinnamate-4-Hydroxylase (C4H) Gene Enhances the Flavonoid Biosynthesis in Nicotiana tabacum
Paper: CRISPRi-Mediated Down-Regulation of the Cinnamate-4-Hydroxylase (C4H) Gene Enhances the Flavonoid Biosynthesis in Nicotiana tabacum. Chou Khai Soong Karlson, et al. Biology (Basel). 2022 Aug;11(8):1127. PMC9404795, F1

Caption: Phenylpropanoid biosynthetic pathway in plants.
